Cathepsin G (gene CTSG, UniProt P08311, HMDBP14055); also called CG

Organism: Homo sapiens
EC: 3.4.21.20
Specific function: Serine protease with trypsin- and chymotrypsin-like specificity. Cleaves complement C3. Has antibacterial activity against the Gram-negative bacterium P.aeruginosa, antibacterial activity is inhibited by LPS from P.aeruginosa, Z-Gly-Leu-Phe-CH2Cl and phenylmethylsulfonyl fluoride.
Domains: Trypsin (PF00089)

Associated metabolites:
Phenylmethylsulfonyl fluoride

Pathways:
Amoebiasis (map05146); Lysosome (map04142); Neuroactive ligand-receptor interaction (map04080); Neutrophil extracellular trap formation (map04613); Renin-angiotensin system (map04614); Systemic lupus erythematosus (map05322)

Gene Ontology:
Biological process: angiotensin maturation; immune response; protein phosphorylation; cytokine-mediated signaling pathway; defense response to Gram-negative bacterium; positive regulation of immune response; defense response to fungus; antibacterial humoral response; neutrophil degranulation; antimicrobial humoral response; extracellular matrix disassembly; negative regulation by symbiont of host apoptotic process; purinergic nucleotide receptor signaling pathway; neutrophil-mediated killing of gram-positive bacterium; cellular protein metabolic process; cellular response to lipopolysaccharide; proteolysis
Cellular component: cytoplasmic stress granule; cytosol; cytoplasm; extracellular vesicular exosome; plasma membrane; nucleus; azurophil granule lumen; collagen-containing extracellular matrix; extracellular space; cell surface; extracellular region; intracellular membrane-bounded organelle; secretory granule
Molecular function: heparin binding; serine-type peptidase activity; serine-type endopeptidase activity; peptidase activity

References:
PMID 15489334, PMID 2501794, PMID 7897245, PMID 1937776, PMID 21269460, PMID 25944712, PMID 3304423, PMID 2569462, PMID 8194606, PMID 1861080, PMID 22275911, PMID 8896442, PMID 8454293